Reactions of EC class 1.16.3 outside named pathways (BKMS-react)

1. 4 Fe(II) + O2 + 6 H2O = 4 [FeO(OH)] + 8 H+
   enzyme: bacterial non-heme ferritin (EC 1.16.3.2)
   note: natural substrates
   ids: MetaCyc RXN-15293,RXN-15294; BRENDA BR51033,BR51035
2. 2 Fe(II) + O2 + 4 H2O = 2 [FeO(OH)] + 4 H+ + H2O2
   enzyme: bacterial non-heme ferritin (EC 1.16.3.2)
   note: natural substrates
   ids: MetaCyc RXN-15292; BRENDA BR51034
3. 4 Mn2+ + 2 O2 + 4 H2O = 4 MnIVO2 + 8 H+
   enzyme: manganese oxidase (EC 1.16.3.3)
   note: natural substrates
   ids: MetaCyc RXN-18154; SABIO-RK 15775; BRENDA BR52154
4. 4 Cu+ + 4 H+ + O2 = 4 Cu2+ + 2 H2O
   enzyme: ferroxidase (EC 1.16.3.1); cuproxidase (EC 1.16.3.4)
   note: natural substrates
   ids: MetaCyc RXN0-2945; SABIO-RK 7055; BRENDA BR53347
5. Mn2+ + O2 + H2O = MnO2+ + H+
   enzyme: manganese oxidase (EC 1.16.3.3)
   note: natural substrates, generic
   ids: BRENDA BS440328